SynGO synapse annotation of Epha3
Organism: Mus musculus
Type: Gene Ontology causal activity model
Rationale: Figure 3, Loss EphA3 increases the number and size of perisomatic synapses of GABAergic interneurons in the cingulate cortex. Literal: "EphA3 null mice exhibited increased numbers and sizes of GAD65-positive perisomatic puncta from P21 through adulthood (P120) compared with WT mice (Fig. 3B,C)." Fig. 6, NCAM and EphA3 colocalize at presynaptic perisomatic puncta. Literal: "To determine if NCAM colocalized with EphA3 in postnatal mouse brain, double immunofluorescence staining for NCAM140/180 and EphA3 was performed in cingulate cortex (layer II/III) of WT mice at P21. EphA3 immunoreactivity was prominent in the neuropil and somata of cells with pyramidal neuron morphology (Fig. 6B). NCAM was also present in the neuropil but was undetectable throughout most of the soma. NCAM and EphA3 appeared to colocalize at or near the soma membrane, as seen in merged images. NCAM and EphA3 colocalized at the perisomatic margin (p) in a punctate pattern and at puncta within the neuropil (higher magnification, outset boxes) as seen in merged images. In controls, EphA3 antibodies did not label the cingulate cortex of EphA3 null mice (Fig. 6B, inset box), and nonimmune IgG did not stain WT sections (Fig. 6A,D, inset boxes)." Fig.7 EphrinA5 is expressed in pyramidal neurons Literal: "To identify the pattern of ephrinA5 expression in the cingulate cortex during perisomatic puncta development, ISH of ephrinA5 transcripts was performed at P15. EphrinA5 messenger RNA (mRNA) labeling was observed in the cingulate cortex (PFC), primary somatosensory (S1), and visual (V1) cortical areas (Fig. 7A). EphrinA5 transcripts were evident in all cortical layers (Fig. 7B,D,E). No labeling was observed with the control sense probe (Fig. 7C). At higher magnification, ephrinA5 mRNA labeling could be seen in soma of large cells with pyramidal neuron morphology (Fig. 7F, dashed lines) with no labeling by the control sense probe (Fig. 7I). Higher levels of ephrinA5 mRNA were observed in S1 and V1 as compared with the cingulate cortex (Fig. 7B--H). It was not possible to determine if smaller labeled soma represented other cell types, such as interneurons, astroglia, or pyramidal somal segments. The overall distribution of ephrin mRNA (Fig. 7B,D,E) was consistent with pyramidal neuron expression, in accord with previous reports in the cortical plate (E16-P7) (Castellani et al. 1998; Gao et al. 1998; Mackarehtschian et al. 1999) and atlas expression patterns (Max Planck Institute for Biophysical Chemistry, www.genepaint.org; and Allen Institute for Brain Science, http://developingmouse.brain-map.org). Although ephrinA5 may be expressed in several cell types in the cingulate cortex (Filosa et al. 2009), these results suggested that ephrinA5 in pyramidal neurons may interact with an EphA3/NCAM complex on basket cell processes to constrain perisomatic innervation." Fig.8 NCAM and EphA3 form a molecular complex that binds EphrinA5. Literal: "Physical interaction between EphA receptors and transmembrane NCAM isoforms (140 and 180 kDa) was investigated by coimmunoprecipitation from mouse forebrain during the maximal period of interneuron synaptogenesis (P15--P21) to determine if the effects of NCAM and ephrinA5 on inhibitory synapses may be mediated by association of these proteins. Among NCAM isoforms, NCAM140 is preferentially localized to growth cones and axons of developing neurons, whereas NCAM180 is enriched at the postsynaptic membrane in mature neurons (Sytnyk et al. 2006). NCAM120, the GPI-linked isoform, is predominantly localized to glia. The postnatally expressed EphA receptors, EphA3, EphA4, and EphA7 (Mackarehtschian et al. 1999; Yun et al. 2003; Miller et al. 2006), were immunoprecipitated from postnatal forebrain lysates (P21) with specific antibodies, and coimmunoprecipitation of NCAM isoforms was examined by western blotting. NCAM140, and to a lesser extent NCAM180 and NCAM120, coimmunoprecipitated with EphA3 (135 kDa) at both stages (Fig. 8A). Only a small amount of PSA-NCAM (~200 to 250 kDa) was present at these stages, as indicated by a broader band above 180 kDa in lysates. PSA-NCAM did not appear to coimmunoprecipitate significantly with EphA3, as there was no discernible band above the NCAM180 band in the immunoprecipitations. Only a small amount of NCAM coimmunoprecipitated with EphA4 and none with EphA7 (Fig. 8A). NCAM also did not associate with Neurexin 1 (NRXN-1, presynaptic) and Neuroligin 2 (NL-2, postsynaptic), which are unrelated adhesion molecules present at developing inhibitory synapses (Fig. 8A). To further investigate whether PSA-NCAM associated with EphA3, brain lysates from P8 mice, which express higher levels of PSA-NCAM than at later stages, were treated with endo-N for 1 h to remove PSA. At P8, NCAM was predominantly polysialylated with smaller amounts of non-PSA NCAM140 and NCAM180 present in the lysate (Fig. 8B). Endo-N treatment converted the broad ~200 to 250 kDa PSA-NCAM band to 140 and 180 kDa bands, representing the 2 major transmembrane isoforms of NCAM. Immunoblotting for PSA indicated that the majority of NCAM140 and NCAM180 in the endo-N-treated samples lacked PSA. However, there was a small amount of residual PSA ( >180 kDa) in the lysate due to incomplete digestion (Fig. 8B). NCAM140, and to a much lesser extent, NCAM180, coimmunoprecipitated with EphA3 from nontreated control lysates. The NCAM species that associated with EphA3 were not recognized by PSA antibodies and continued to associate with EphA3 when immunoprecipitated from endo- N--treated lysates (Fig. 8B). An unidentified high molecular weight PSA species did coimmunoprecipitate with EphA3 from control but not endo-N--treated lysates (Fig. 8B). This species was not recognized by NCAM-specific antibodies in the immunoprecipitation lanes, in contrast to PSA-NCAM, which was readily detected in the lysates, suggesting that this high molecular weight species is distinct from NCAM. Also, it does not correspond in size to other polysialylated proteins present at lower levels in brain compared with PSA-NCAM, such as SynCAM1 (Galuska et al. 2010), and polysialyltransferases (Muhlenhoff et al. 1996; Close and Colley 1998). We also performed coimmunoprecipitation of NCAM140 and EphA3 from lysates of transfected HEK293T cells, where NCAM is not polysialylated. NCAM140 and smaller amounts of an NCAM cleavage fragment readily coimmunoprecipitated with EphA3 from transfected cell lysates (Fig. 8C). EphA3 immunoprecipitation from untransfected cells showed no NCAM. The 2 EphA3 bands may represent differentially glycosylated forms in HEK293T cells. To determine whether the association of NCAM with EphA3 was mediated by binding determinants in the NCAM extracellular domain, HEK293T cells expressing EphA3 alone were preincubated with Fc fusion proteins comprising the full-length NCAM extracellular domain (NCAM-Fc) and complexes precipitated with Protein A/G agarose beads in pulldown assays. NCAM-Fc proteins efficiently bound EphA3 (Fig. 8D) and demonstrated an association between the NCAM extracellular domain and EphA3. An association of NCAM140 or NCAM180 with ephrinA5 was then investigated in pull-down assays in which ephrinA5-Fc was added to HEK293T cell lysates expressing NCAM140, NCAM180, or EphA3 as a control. Pulldown assays with Protein A/G agarose beads showed no association of NCAM140 or NCAM180 with ephrinA5-Fc, whereas ephrinA5-Fc readily bound to EphA3 (Fig. 8D). Trace amounts of endogenous EphA3 in HEK293T cells were pulled down with ephrinA5-Fc from cells transfected with pcDNA3, NCAM140, or NCAM180. Together, these results show that non-PSA NCAM140 associated preferentially with EphA3 through the extracellular domain of NCAM, without direct association with the ephrinA5 ligand.". Experimental description: Knock out mouse for EphA3 was used: Literal from M&M: "EphA3 null (Vaidya et al. 2003), ephrinA3 null, ephrinA5 null (Cutforth et al. 2003), ephrinA2/3/5 triple null (Pfeiffenberger et al. 2005), bacterial artificial chromosome (BAC) transgenic GAD67--enhanced green fluorescent protein (EGFP) (Chattopadhyaya et al. 2004), and wild-type (WT)"
Gene products: Epha3

Annotated activities:
1. activity of Epha3 [cell-based assay, confocal microscopy, direct assay, knockout, over expression analysis: PMID 22275477]
   part of: synaptic membrane adhesion (occurs in GABA-ergic synapse (part of cerebral cortex)) [PMID 22275477]